Pathway: peptidoglycan biosynthesis
Organism: Streptococcus sanguinis (strain SK36)

Class: Cell wall biogenesis

Member: D-alanine--D-alanine ligase, gene ddl (SSA_0691), UniProt A3CLS3, EC 6.3.2.4
  2 D-alanine + ATP = D-alanyl-D-alanine + ADP + phosphate + H(+) [RHEA:11224]
  Cofactors: Mg(2+), Mn(2+)
  Location: Cytoplasm
  Function: Cell wall formation.
  Evidence for the pathway: by sequence model
Member: Phospho-N-acetylmuramoyl-pentapeptide-transferase, gene mraY (SSA_1870), UniProt A3CPZ6, EC 2.7.8.13
  UDP-N-acetyl-alpha-D-muramoyl-L-alanyl-gamma-D-glutamyl-L-lysyl-D-alanyl-D-alanine + di-trans,octa-cis-undecaprenyl phosphate = Mur2Ac(oyl-L-Ala-gamma-D-Glu-L-Lys-D-Ala-D-Ala)-di-trans,octa-cis-undecaprenyl diphosphate + UMP [RHEA:21920]
  Cofactors: Mg(2+)
  Location: Cell membrane; Multi-pass membrane protein
  Function: Catalyzes the initial step of the lipid cycle reactions in the biosynthesis of the cell wall peptidoglycan: transfers peptidoglycan precursor phospho-MurNAc-pentapeptide from UDP-MurNAc-pentapeptide onto the lipid carrier undecaprenyl phosphate, yielding undecaprenyl-pyrophosphoryl-MurNAc-pentapeptide, known as lipid I.
  Evidence for the pathway: by sequence model
Member: UDP-N-acetylenolpyruvoylglucosamine reductase, gene murB (SSA_1047), UniProt A3CMQ6, EC 1.3.1.98
  UDP-N-acetyl-alpha-D-muramate + NADP(+) = UDP-N-acetyl-3-O-(1-carboxyvinyl)-alpha-D-glucosamine + NADPH + H(+) [RHEA:12248]
  Cofactors: FAD
  Location: Cytoplasm
  Evidence for the pathway: by sequence model
Member: UDP-N-acetylmuramate--L-alanine ligase, gene murC (SSA_1800), UniProt A3CPS7, EC 6.3.2.8
  UDP-N-acetyl-alpha-D-muramate + L-alanine + ATP = UDP-N-acetyl-alpha-D-muramoyl-L-alanine + ADP + phosphate + H(+) [RHEA:23372]
  Location: Cytoplasm
  Evidence for the pathway: by sequence model
Member: UDP-N-acetylmuramoylalanine--D-glutamate ligase, gene murD (SSA_0652), UniProt A3CLN5, EC 6.3.2.9
  UDP-N-acetyl-alpha-D-muramoyl-L-alanine + D-glutamate + ATP = UDP-N-acetyl-alpha-D-muramoyl-L-alanyl-D-glutamate + ADP + phosphate + H(+) [RHEA:16429]
  Location: Cytoplasm
  Evidence for the pathway: by sequence model
Member: UDP-N-acetylmuramoyl-L-alanyl-D-glutamate--L-lysine ligase, gene murE (SSA_1739), UniProt A3CPL6, EC 6.3.2.7
  UDP-N-acetyl-alpha-D-muramoyl-L-alanyl-D-glutamate + L-lysine + ATP = UDP-N-acetyl-alpha-D-muramoyl-L-alanyl-gamma-D-glutamyl-L-lysine + ADP + phosphate + H(+) [RHEA:17969]
  Location: Cytoplasm
  Function: Catalyzes the addition of L-lysine to the nucleotide precursor UDP-N-acetylmuramoyl-L-alanyl-D-glutamate (UMAG) in the biosynthesis of bacterial cell-wall peptidoglycan.
  Evidence for the pathway: by sequence model
Member: UDP-N-acetylglucosamine--N-acetylmuramyl-(pentapeptide) pyrophosphoryl-undecaprenol N-acetylglucosamine transferase, gene murG (SSA_0653), UniProt A3CLN6, EC 2.4.1.227
  Mur2Ac(oyl-L-Ala-gamma-D-Glu-L-Lys-D-Ala-D-Ala)-di-trans,octa-cis-undecaprenyl diphosphate + UDP-N-acetyl-alpha-D-glucosamine = beta-D-GlcNAc-(1->4)-Mur2Ac(oyl-L-Ala-gamma-D-Glu-L-Lys-D-Ala-D-Ala)-di-trans,octa-cis-undecaprenyl diphosphate + UDP + H(+) [RHEA:23192]
  Location: Cell membrane; Peripheral membrane protein; Cytoplasmic side
  Evidence for the pathway: by sequence model
Member: Glutamate racemase, gene murI (SSA_1784), UniProt A3CPR2, EC 5.1.1.3
  L-glutamate = D-glutamate [RHEA:12813]
  Function: Provides the (R)-glutamate required for cell wall biosynthesis.
  Evidence for the pathway: by sequence model
